Reaction: all-trans-retinal (MNXM1364167) = Metarhodopsin (MNXM735307) + H2O (WATER)
Not balanced or not checked.
Compounds:
- all-trans-retinal (MNXM1364167; chebi:17898), C20H28O, charge 0, SMILES CC1=C(/C=C/C(C)=C/C=C/C(C)=C/C=O)C(C)(C)CCC1
- Metarhodopsin (MNXM735307; biggM:metarhodopsin)
- H2O (WATER; mnx:WATER), H2O, charge 0, SMILES [H]O[H]

The same reaction in each source database:
- BiGG: 2 H+ + All-trans-Retinal = H2O H2O + Metarhodopsin

Names: Metarhodopsin hydrolase (spontaneous)

Source identifiers: BiGG METARHODOPSINH
MetaNetX MNXR145576
